Organism: Homo sapiens

Receptors in cell-cell communication lists:
- IGF1R (Insulin-like growth factor 1 receptor): listed by Kirouac 2010

Ligand: insulin-like growth factor 1 (IGF1)